Reaction: L-asparagine:2-oxo-acid aminotransferase
KEGG reaction R01346

Equation:
L-Asparagine + 2-Oxo acid <=> 2-Oxosuccinamate + L-Amino acid

Compounds:
* L-Amino acid (C00151, C2H4NO2R)
* L-Asparagine (C00152, C4H8N2O3)
* 2-Oxo acid (C00161, C2HO3R)
* 2-Oxosuccinamate (C02362, C4H5NO4)

Substrate-product pairs:
* L-Asparagine / 2-Oxosuccinamate (RC00006)
* L-Amino acid / 2-Oxo acid (RC00025)

Pathways:
* Alanine, aspartate and glutamate metabolism (map00250)
* Metabolic pathways (map01100)

Enzymes:
* asparagine---oxo-acid transaminase (EC 2.6.1.14)

Orthologs:
* asparagine---oxo-acid transaminase (K22457)

Cross-references:
* RHEA: 19816
